A lipid-related gene of Arabidopsis thaliana (LIPID MAPS Proteome Database).

EC Number: 1.14.19.-
Summary: Chloroplastic enzyme responsible for the synthesis of 16:3 and 18:3 fatty acids from galactolipids, sulpholipids and phosphatidylglycerol. Uses ferredoxin as electron donor. Gene expression is induced by wounding in shoot and root. The wound-response in shoot is independent of jasmonic acid mediated pathway whereas the root response is mediated by jasmonic acid.
Function: Chloroplast omega-3 fatty acid desaturase introduces the third double bond in the biosynthesis of 16:3 and 18:3 fatty acids, important constituents of plant membranes. It is thought to use ferredoxin as an electron donor and to act on fatty acids esterified to galactolipids, sulfolipids and phosphatidylglycerol.
Pathway: Lipid metabolism; polyunsaturated fatty acid biosynthesis.
Similarity: Belongs to the fatty acid desaturase family. {ECO:0000305}.
Subcellular Location: Plastid, chloroplast inner membrane {ECO:0000269 PubMed:12766230}; Multi-pass membrane protein {ECO:0000269 PubMed:12766230}.
Tissue Specificity: Most abundant in leaves and seedlings.
KEGG pathways: Biosynthesis of unsaturated fatty acids; Fatty acid metabolism
BioCyc pathways: alpha-linolenate biosynthesis; phospholipid desaturation
GO function: oxidoreductase activity, acting on paired donors, with oxidation of a pair of donors resulting in the reduction of molecular oxygen to two molecules of water (IEA)
GO process: fatty acid biosynthetic process (IMP); response to cold (IMP); unsaturated fatty acid biosynthetic process (IEA)
GO component: chloroplast (IDA); chloroplast envelope (IDA); integral component of membrane (IEA); plastid inner membrane (IEA); plastid membrane (TAS)
Domains: Fatty acid desaturase, type 1; Protein of unknown function DUF3474

This is FAD7, fatty acid desaturase 7 (Arabidopsis thaliana).